Relations of Homo sapiens AIRE in PhosphoSitePlus, through Pathway Commons

AIRE has its phosphorylation controlled by PRKDC [PMID 17997173, 27365398].